A drug

## Properties
* Formula: C27H49N3O8P. Na. H2O
* Exact mass: 615.3261
* Mol weight: 615.67

## Efficacy
* Antineoplastic, Antimetabolite

## Targets
* DNA polymerase

## Class
* Antineoplastic
* DG02018  Antimetabolite
* DG01958  Nucleic acid derivative, antineoplastic
* DG01439  Arabinofuranosyl type antineoplastic

Name of this drug: Cytarabine ocfosfate hydrate (JAN)
KEGG drug D03046
Also called: Cytarabine ocfosphate hydrate; Fosteabine sodium monohydrate; Starasid (TN)

## Classification
* Anatomical Therapeutic Chemical (ATC) classification > L ANTINEOPLASTIC AND IMMUNOMODULATING AGENTS > L01 ANTINEOPLASTIC AGENTS > L01B ANTIMETABOLITES > L01BC Pyrimidine analogues > L01BC01 Cytarabine
* USP drug classification > Antineoplastics > Antimetabolites > Cytarabine
* Therapeutic category of drugs in Japan > 4  Agents affecting cellular function > 42  Antineoplastics > 422  Antimetabolites > 4224  Cytosines
* Drug groups > Antineoplastic > DG02018  Antimetabolite > DG01958  Nucleic acid derivative, antineoplastic > DG01439  Arabinofuranosyl type antineoplastic > DG00686  Cytarabine
* Drug classes > Antineoplastic > DG02018  Antimetabolite
* Prodrugs [br08324.html]

## Comment
* Active form of prodrug: Cytarabine
* Therapeutic category: 4224
* ATC code: L01BC01
* Chemical structure group: DG00686
* Product (DG00686): D00168<JP/US> D03046<JP>

## Cross-references
* PubChem: 17397201
* LigandBox: D03046
